Regulon: KdgR regulon
Organism: Bacillus licheniformis DSM 13
Source: RegPrecise 3
Regulator type: Transcription factor
Regulation mode: repressor
Size: 6 genes in 2 operons
Method: comparative genomics reconstruction; positions are relative to the first gene's start codon
Biological process: Galacturonate utilization; Glucuronate utilization
Effector: 2-keto-3-deoxygluconate
Regulator family: LacI
Regulator locus tag: BLi03828
Regulog: KdgR - Bacillales

Regulated operons:
Operon kduI-kduD
  Sites: TTTGAAACCGATTTCAAA at -231 (score 6.1); TTTGAAACCGTTACCAAA at -76 (score 6.2)
  kduI (BLi03829): 4-deoxy-L-threo-5-hexosulose-uronate ketol-isomerase (EC 5.3.1.17)
  kduD (BLi03830): 2-deoxy-D-gluconate 3-dehydrogenase (EC 1.1.1.125)
Operon kdgR-kdgK-kdgA-kdgT
  Sites: TTTGGTAACGGTTTCAAA at -197 (score 6.2); TTTGAAATCGGTTTCAAA at -42 (score 6.1)
  kdgR (BLi03828): Transcriptional regulator of pectin utilization, LacI family
  kdgK (BLi03827): 2-dehydro-3-deoxygluconate kinase (EC 2.7.1.45)
  kdgA (BLi03826): 4-Hydroxy-2-oxoglutarate aldolase (EC 4.1.3.16) / 2-dehydro-3-deoxyphosphogluconate aldolase (EC 4.1.2.14)
  kdgT (BLi03825): 2-keto-3-deoxygluconate permease
